MIBiG BGC0002820: leptochelin A, leptochelin B, leptochelin C

Organism: Leptothoe sp. EHU-05/26/07-4 (NCBI taxon 3107686)
Biosynthetic class: NRPS, Type I; PKS, Type I
Locus: JAXSQV010000009.1, positions 179675-252538. Evidence linking the locus to the compound: Homology-based prediction [doi:10.1021/jacs.4c05399]
Annotation: completeness complete, quality medium.

Compounds
- leptochelin A: structure evidence: NMR [doi:10.1021/jacs.4c05399]; MS/MS [doi:10.1021/jacs.4c05399]; Chemical derivatisation [doi:10.1021/jacs.4c05399]
- leptochelin B: structure evidence: NMR [doi:10.1021/jacs.4c05399]; MS/MS [doi:10.1021/jacs.4c05399]; Chemical derivatisation [doi:10.1021/jacs.4c05399]
- leptochelin C: structure evidence: NMR [doi:10.1021/jacs.4c05399]; MS/MS [doi:10.1021/jacs.4c05399]; Chemical derivatisation [doi:10.1021/jacs.4c05399]

Enzyme order: U2F10_35230->U2F10_35225->U2F10_35220->U2F10_35215->U2F10_35210->U2F10_35195 => leptochelin A; leptochelin B; leptochelin C [doi:10.1021/jacs.4c05399]

References: doi:10.1021/jacs.4c05399